MNXR205594: reaction in the MetaNetX namespace

Reaction: 1-phosphatidyl-1D-myo-inositol 5-phosphate(3-) (MNXM1564053) + H(+) (MNXM1) + ADP (MNXM40333) = 1-phosphatidyl-1D-myo-inositol(1-) (MNXM1564054) + ATP (MNXM3)
Mass and charge balanced.

The same reaction in each source database:
- VMH HMR_6580: ATP + 1-phosphatidyl-1D-myo-inositol(1-) => h + ADP + 1-phosphatidyl-1D-myo-inositol 5-phosphate(3-)
- VMH PIK5: ATP + 1-phosphatidyl-1D-myo-inositol(1-) => h + ADP + 1-phosphatidyl-1D-myo-inositol 5-phosphate(3-)
- VMH PIK5n: ATP + 1-phosphatidyl-1D-myo-inositol(1-) => h + ADP + 1-phosphatidyl-1D-myo-inositol 5-phosphate(3-)
- VMH RE1441R: ATP + 1-phosphatidyl-1D-myo-inositol(1-) => ADP + h + 1-phosphatidyl-1D-myo-inositol 5-phosphate(3-)
